# SCF(TIR1) ubiquitin ligase complex, variant CUL2-RBX1A-ASK19
Organism: Arabidopsis thaliana
Complex Portal accession: CPX-1575
Also called: CRL1 complex; Cullin-RING Ligase 1 complex; Cullin-RING ubiquitin Ligase 1 complex; Cullin-Really Interesting New Gene E3 Ligase 1; Cullin-RING E3 ubiquitin ligase 1; SCF-TIR1 ubiquitin-ligase complex
Assembly: Heterotetramer

SCF-TIR1 is a member of the SCF (Skp1-Cullin-F-box) E3 ubiquitin ligase family, which catalyse the last step of ubiquitination cascade, promoting transfer of ubiquitin from an E2 enzyme to form a covalent bond with a substrate lysine. It perceives auxin signal and degrades Aux/IAA transcription repressors.

Properties: CUL2 is elongated and functions as a scaffold in the complex. ASK19 binds to the N-terminal region of CUL2 and acts as an adapter recruiting the F-box protein TIR1 which binds to indole-3-acetic acid (IAA) and the substrate, Aux/IAA transcription repressors. RBX1A binds to the C-terminal cullin-homology domain of CUL2 and recruits E2 enzyme. The leucine-rich repeat domain of TIR1 contains an inositol hexakisphosphate co-factor and recognizes auxin and the Aux/IAA polypeptide substrate through a single surface pocket. Anchored to the base of the TIR1 pocket, auxin binds to a partially promiscuous site. Docked on top of auxin, the Aux/IAA substrate peptide occupies the rest of the TIR1 pocket and completely encloses the hormone-binding site. By filling in a hydrophobic cavity at the protein interface, auxin enhances the TIR1-substrate interactions by acting as a molecular glue.

Gene Ontology: response to auxin (GO:0009733); SCF ubiquitin ligase complex (GO:0019005); auxin-activated signaling pathway (GO:0009734)

Components:
myo-inositol hexakisphosphate (CHEBI:17401), 1 copy
zinc(2+) (CHEBI:29105), 3 copies
ASK19 (SKP1-like protein 19, UniProt O81058), 1 copy
TIR1 (Protein TRANSPORT INHIBITOR RESPONSE 1, UniProt Q570C0), 1 copy
RBX1A (RING-box protein 1a, UniProt Q940X7), 1 copy
CUL2 (Cullin-2, UniProt Q9SRZ0), 1 copy

Ligands: indole-3-acetic acid (IAA) (CHEBI:16411)
EC: 2.3.2.27
Evidence: biological system reconstruction evidence based on inference from background scientific knowledge used in manual assertion (ECO:0005547)
References: PMID 17410169, PMID 21554755